6-deoxy-5-ketofructose 1-phosphate synthase
Rhea reaction RHEA:31911

Enzyme classification: EC 2.2.1.11, 6-deoxy-5-ketofructose 1-phosphate synthase
Equation: beta-D-fructose 1,6-bisphosphate + methylglyoxal = 1-deoxy-D-threo-hexo-2,5-diulose 6-phosphate + D-glyceraldehyde 3-phosphate
Participants:
- beta-D-fructose 1,6-bisphosphate [β-D-fructofuranose 1,6-bisphosphate(4−)]: CHEBI:32966; formula C6H10O12P2, charge -4; SMILES O=P([O-])([O-])OC[C@H]1O[C@](O)(COP(=O)([O-])[O-])[C@@H](O)[C@@H]1O
- methylglyoxal: CHEBI:17158; formula C3H4O2, charge 0; SMILES CC(=O)C=O
- 1-deoxy-D-threo-hexo-2,5-diulose 6-phosphate [1-deoxy-D-threo-hexo-2,5-diulose 6-phosphate(2−)]: CHEBI:58861; formula C6H9O8P, charge -2; SMILES CC(=O)[C@@H](O)[C@H](O)C(=O)COP(=O)([O-])[O-]
- D-glyceraldehyde 3-phosphate [D-glyceraldehyde 3-phosphate(2−)]: CHEBI:59776; formula C3H5O6P, charge -2; SMILES O=C[C@H](O)COP(=O)([O-])[O-]
Reaction SMILES (left to right): O=P([O-])([O-])OC[C@H]1O[C@](O)(COP(=O)([O-])[O-])[C@@H](O)[C@@H]1O.[H]C(=O)C(C)=O>>CC(=O)[C@@H](O)[C@H](O)C(=O)COP(=O)([O-])[O-].[H]C(=O)[C@H](O)COP(=O)([O-])[O-]
Status: approved, chemically balanced.
Cross-references: MetaCyc RXN-10053; KEGG R10049

Enzymes curated in Swiss-Prot (1 proteins, 1 organisms):
- Methanocaldococcus jannaschii (strain ATCC 43067 / DSM 2661 / JAL-1 / JCM 10045 / NBRC 100440) (Methanococcus jannaschii): MJ1585, Fructose-bisphosphate aldolase/6-deoxy-5-ketofructose 1-phosphate synthase (Q58980; experimental; PMID:17014089)

Literature: PMID:17014089, PMID:18318840
